KIN3 (SGD:S000000071)
Organism: Saccharomyces cerevisiae S288C
Type: Gene Ontology causal activity model

Annotated activities:
- KIN3 acts in chromosome segregation [mutant phenotype: PMID 12386167]
- KIN3 has protein kinase activity [high throughput direct assay: PMID 16319894]
Other statements:
- KIN3 has no recorded location [no data found: GO_REF:0000015]